EC 2.7.1.107: diacylglycerol kinase (ATP) (BRENDA) (part 3 of 8)
Reaction: ATP + 1,2-diacyl-sn-glycerol = ADP + 1,2-diacyl-sn-glycerol 3-phosphate

Los, A.P.; van Baal, J.; de Widt, J.; Divecha, N.; van Blitterswijk, W.J. Structure-activity relationship of diacylglycerol kinase theta (2004), Biochim. Biophys. Acta, 1636, 169-174.
Organisms: Homo sapiens
Protein: isozyme theta
Reaction and mechanism: ATP + 1,2-diacyl-sn-glycerol = ADP + 1,2-diacyl-sn-glycerol 3-phosphate (conserved residues in the extended cysteine-rich domain CRD are essential for activity. e.g. G236, P244, and P245)
Natural substrates and products: ATP + 1,2-diacylglycerol <=> ADP + 1,2-diacyl-sn-glycerol 3-phosphate
Substrates and products: ATP + 1,2-diacylglycerol -> ADP + 1,2-diacyl-sn-glycerol 3-phosphate (1,2-diacylglycerol is a second messenger; product: i.e. phosphatidic acid)
Cofactors: ATP
Metals and ions: Mg2+
Inhibitors (-): RhoA (V14-RhoA, strong binding to the C-terminal catalytic domain, negative regulation)
Variants: G236R (site-directed mutagenesis, highly reduced activity compared to the wild-type isozyme theta); L241V (site-directed mutagenesis, slightly reduced activity compared to the wild-type isozyme theta); construction of deletion mutants, N- or C-terminal truncations inactivate the isozyme theta; P244A (site-directed mutagenesis, reduced activity compared to the wild-type isozyme theta); P244L (site-directed mutagenesis, reduced activity compared to the wild-type isozyme theta); P245L (site-directed mutagenesis, highly reduced activity compared to the wild-type isozyme theta); S240T (site-directed mutagenesis, activity is unaltered compared to the wild-type isozyme theta)
Subunits: isozyme theta is the only one of 9 isozyme forms, that possesses three instead of two cysteine-rich domains at the N-terminal regulatory region
Cloning: expression of GFP-tagged or FLAG-tagged wild-type and mutant isozymes theta in COS-7 cells
Names used: DGK

Luo, B.; Regier, D.S.; Prescott, S.M.; Topham, M.K. Diacylglycerol kinases (2004), Cell. Signal., 16, 983-989.
Organisms: Arabidopsis thaliana, Caenorhabditis elegans, Drosophila melanogaster, no activity in Saccharomyces cerevisiae, Homo sapiens, Mammalia
Protein: 9 different isozymes divided into 5 subtypes, alternative splicing of isozymes [Homo sapiens, Mammalia]
Natural substrates and products: ATP + 1,2-diacylglycerol -> ADP + 1,2-diacyl-sn-glycerol 3-phosphate (the enzyme binds and regulates signalling proteins which are activated by either diacylglycerol or phosphatidic acid, isozyme dgk-1 regulates diacylglycerol signalling required for acetylcholine release) [Caenorhabditis elegans]; ATP + 1,2-diacylglycerol -> ADP + 1,2-diacyl-sn-glycerol 3-phosphate (the enzyme binds and regulates signalling proteins which are activated by either diacylglycerol or phosphatidic acid) [Drosophila melanogaster, Arabidopsis thaliana, Mammalia, Homo sapiens]; complex enzyme regulation, overview, the enzyme is involved in several processes such as cell growth, neuronal transmission, and cytoskeleton remodeling [Caenorhabditis elegans, Drosophila melanogaster, Arabidopsis thaliana]; complex enzyme regulation involving alternative splicing, overview, the enzyme is involved in several processes such as cell growth, neuronal transmission, and cytoskeleton remodeling [Mammalia]; the isozyme zeta interacts with phosphoinositol phosphate 5-kinase activating it via phosphatidic acid, isozyme theta associates with RhoA, complex enzyme regulation involving alternative splicing, overview, the enzyme is involved in several processes such as cell growth, neuronal transmission, and cytoskeleton remodeling [Homo sapiens]
Substrates and products: ATP + 1,2-diacylglycerol -> ADP + 1,2-diacyl-sn-glycerol 3-phosphate (product: i.e. phosphatidic acid) [Caenorhabditis elegans, Drosophila melanogaster, Arabidopsis thaliana, Mammalia, Homo sapiens]
Cofactors: ATP [Caenorhabditis elegans, Arabidopsis thaliana]; ATP (the binding sequence contains the GXGXXG motif essential for activity) [Drosophila melanogaster, Mammalia, Homo sapiens]
Metals and ions: Mg2+ [Arabidopsis thaliana, Caenorhabditis elegans, Drosophila melanogaster, Homo sapiens, Mammalia]
Activators (+): serotonin signalling activates the enzyme [Caenorhabditis elegans]
Localisation: cytosol [Caenorhabditis elegans, Drosophila melanogaster, Arabidopsis thaliana, Mammalia, Homo sapiens]; membrane [Caenorhabditis elegans, Drosophila melanogaster, Arabidopsis thaliana]; subcellular localization of isozymes, overview, the enzyme must undergo membrane translocation for access of diacylglycerols [Caenorhabditis elegans, Drosophila melanogaster, Arabidopsis thaliana, Mammalia, Homo sapiens]; perinuclear space [Mammalia, Homo sapiens]; plasma membrane (isozyme alpha) [Mammalia, Homo sapiens]
Source tissue: T-lymphocyte [Mammalia, Homo sapiens]
Variants: the ATP binding sequence of isozyme DGK2in strain rdgA contains the mutant GXDXXG motif leading to rapid retinal degeneration after birth [Drosophila melanogaster]; mutation of the second glycine in the binding sequence motif GXGXXG of the ATP-binding site to aspartate or alanine renders the mutant enzymes catalytically inactive [Mammalia, Homo sapiens]
Subunits: structure-function relationships of isozyme domain motifs, overview [Caenorhabditis elegans, Drosophila melanogaster, Arabidopsis thaliana]; structure-function relationships of isozyme domain motifs, e.g. the C1 domain, the EF hand, and the pleckstrin homology, structural motifs and their organization, mammalian isozymes require other domain in addition to the catalytic domain for activity, overview [Mammalia, Homo sapiens]
Cloning: expression of the isolated catalytic subunit of isozyme alpha shows 60% of maximal wild-type full length enzyme activity [Homo sapiens]
Names used: DGK [Caenorhabditis elegans, Drosophila melanogaster, Arabidopsis thaliana, Mammalia, Homo sapiens]

Gomez-Merino, F.C.; Brearley, C.A.; Ornatowska, M.; Abdel-Haliem, M.E.; Zanor, M.I.; Mueller-Roeber, B. AtDGK2, a novel diacylglycerol kinase from Arabidopsis thaliana, phosphorylates 1-stearoyl-2-arachidonoyl-sn-glycerol and 1,2-dioleoyl-sn-glycerol and exhibits cold-inducible gene expression (2004), J. Biol. Chem., 279, 8230-8241.
Organisms: Arabidopsis thaliana
Protein: DGK2 (Q9FFN7) (2 isozymes DGK1 and DGK2)
Natural substrates and products: ATP + 1,2-diacylglycerol -> ADP + 1,2-diacyl-sn-glycerol 3-phosphate; the isozyme DGK2 is involved in cold signal transduction
Substrates and products: ATP + 1,2-diacylglycerol -> ADP + 1,2-diacyl-sn-glycerol 3-phosphate (product: i.e. phosphatidic acid); ATP + 1,2-dioleoyl-sn-glycerol -> ADP + 1,2-dioleoyl-sn-glycerol 3-phosphate; ATP + 1-stearoyl-2-arachidonoyl-sn-glycerol -> ADP + 1-stearoyl-2-arachidonoyl-sn-glycerol 3-phosphate
Cofactors: ATP
Metals and ions: Mg2+ (dependent on)
Activators (+): the isozyme DGK2 is induced by exposure to low temperatures, e.g. 4°C
Inhibitors (-): LiCl (more than 50% inhibition at above 200 mM); isozyme DGK2 activity is affected by salts and detergents, no inhibition by Ca2+; NaCl (more than 50% inhibition at above 200 mM); R59022 (specific inhibitor); sodium deoxycholate (at 5 mM); Triton X-100 (strong inhibition at up to 2%)
KM: 0.125 mM for 1,2-dioleoyl-sn-glycerol (pH 7.5, 25°C)
Source tissue: flower; leaf (especially cauline); isozyme DGK2 expression in various tissues, expression pattern; root; silique
Subunits: x * 79400, about, sequence calculation, x * 140000, about, recombinant NusA/His6-tagged isozyme DGK2, SDS-PAGE; structural organization of isozymes containing a 1,2-diacylglycerol/phorbolester-binding domain 1, a zinc-finger dependent C1 domain, and a 1,2-diacylglycerol accessory domain, overview
Molecular weight: 79400 Da (x * 79400, about, sequence calculation, x * 140000, about, recombinant NusA/His6-tagged isozyme DGK2, SDS-PAGE); 140000 Da (x * 79400, about, sequence calculation, x * 140000, about, recombinant NusA/His6-tagged isozyme DGK2, SDS-PAGE)
pH optimum: 7.2
pH range: 6.5-7.8 (rapid decrease below pH 6.5 and above pH 7.8)
Temperature optimum: 25 °C (assay at)
Cloning: AtDGK2, DNA and amino acid sequence determination and analysis, phylogenetic analysis, expression as NusA/His6-tagged isozyme DGK2 in Escherichia coli strain BL21(DE3)
Purification: CHAPS is the most effective detergent for isozyme DGK2 solubilization, NusA/His6-tagged fusion isozyme DGK2 from Escherichia coli strain BL21(DE3) by nickel affinity chromatography
Names used: DGK2

Jose, A.M.; Koelle, M.R. Domains, amino acid residues, and new isoforms of Caenorhabditis elegans diacylglycerol kinase 1 (DGK-1) important for terminating diacylglycerol signaling in vivo (2005), J. Biol. Chem., 280, 2730-2736.
Organisms: Caenorhabditis elegans
Protein: different splice forms
Natural substrates and products: ATP + 1,2-diacylglycerol -> ADP + 1,2-diacyl-sn-glycerol 3-phosphate; the enzyme inhibits neurotransmission to control behaviour by terminating diacylglycerol signaling, probably independent of Galpha0 signaling
Substrates and products: ATP + 1,2-dioleoyl-sn-glycerol -> ADP + 1,2-dioleoyl-sn-glycerol 3-phosphate; ATP + 1,3-dioleoyl-sn-glycerol -> ADP + 1,3-dioleoyl-sn-glycerol 2-phosphate (low activity, about 4% of the activity with 1,2-dioleoyl-sn-glycerol); ATP + 1-stearoyl-2-arachidonoyl-sn-glycerol -> ADP + 1-stearoyl-2-arachidonoyl-sn-glycerol 3-phosphate (about 110% of the activity with 1,2-dioleoyl-sn-glycerol); 1-oleoyl-rac-glycerol is a poor substrate
Cofactors: ATP
Metals and ions: Mg2+ (at 10 mM MgCl2)
Specific activity: 0.00001 µmol/min/mg (recombinant MBP-fusion enzyme in recombinant insect cell extract, substrate 1-oleoyl-rac-glycerol); 0.0008 µmol/min/mg (recombinant MBP-fusion enzyme in recombinant insect cell extract, substrate 1,3-dioleoyl-sn-glycerol); 0.0019 µmol/min/mg (recombinant MBP-fusion enzyme in recombinant insect cell extract, substrate 1,2-dioleoyl-sn-glycerol); 0.0021 µmol/min/mg (recombinant MBP-fusion enzyme in recombinant insect cell extract, substrate 1-stearoyl-2-arachidonoyl-sn-glycerol); 7.5 µmol/min/mg (purified solubilized MBP-fusion wild-type enzyme)
Localisation: membrane
Variants: A722V (mutant isolated due to defects in DGK-1 controlled behaviour, altered behaviour compared to the wild-type enzyme, overview); C115Y (mutant isolated due to defects in DGK-1 controlled behaviour, altered behaviour compared to the wild-type enzyme, overview); C184Y (mutant isolated due to defects in DGK-1 controlled behaviour, altered behaviour compared to the wild-type enzyme, overview); G606E (mutant isolated due to defects in DGK-1 controlled behaviour, altered behaviour compared to the wild-type enzyme, overview); G609E (mutant isolated due to defects in DGK-1 controlled behaviour, altered behaviour compared to the wild-type enzyme, overview); G796R (mutant isolated due to defects in DGK-1 controlled behaviour, altered behaviour compared to the wild-type enzyme, overview); determination of mutational defects/molecular lesions affecting the enzyme activity and splice forms of the enzyme, overview; N745I (mutant isolated due to defects in DGK-1 controlled behaviour, altered behaviour compared to the wild-type enzyme, overview); P736S (mutant isolated due to defects in DGK-1 controlled behaviour, altered behaviour compared to the wild-type enzyme, overview); Q246stop (mutant isolated due to defects in DGK-1 controlled behaviour, altered behaviour compared to the wild-type enzyme, overview); Q422stop (mutant isolated due to defects in DGK-1 controlled behaviour, altered behaviour compared to the wild-type enzyme, overview); R167stop (mutant isolated due to defects in DGK-1 controlled behaviour, altered behaviour compared to the wild-type enzyme, overview); R180stop (mutant isolated due to defects in DGK-1 controlled behaviour, altered behaviour compared to the wild-type enzyme, overview); S880L (mutant isolated due to defects in DGK-1 controlled behaviour, altered behaviour compared to the wild-type enzyme, overview); W646stop (mutant isolated due to defects in DGK-1 controlled behaviour, altered behaviour compared to the wild-type enzyme, overview); W674stop (mutant isolated due to defects in DGK-1 controlled behaviour, altered behaviour compared to the wild-type enzyme, overview); W767stop (mutant isolated due to defects in DGK-1 controlled behaviour, altered behaviour compared to the wild-type enzyme, overview)
Subunits: monomer
pH optimum: 8 (assay at)
Temperature optimum: 25 °C (assay at)
Cloning: gene dgk-1alpha, DNA and amino acid sequence determination and analysis of wild-type and mutant enzymes, expression of N-terminally His-tagged wild-type and mutant enzymes and of wild-type enzyme enzyme fused to the maltose binding protein in insect cells via the baculovirus infection system, enzyme is found to 95% in aggregated form
Purification: recombinant N-terminally His-tagged wild-type and mutant enzymes or MBP-fusion protein from insect cells by nickel affinity chromatography
Renaturation: solubilization of the active enzyme from aggregates after recombinant expression in yeast
Names used: DGK-1

Adachi, N.; Oyasu, M.; Taniguchi, T.; Yamaguchi, Y.; Takenaka, R.; Shirai, Y.; Saito, N. Immunocytochemical localization of a neuron-specific diacylglycerol kinase beta and gamma in the developing rat brain (2005), Mol. Brain Res., 139, 288-299.
Organisms: Rattus norvegicus
Protein: neuron-specific isozymes DGKbeta and DGKgamma
Natural substrates and products: ATP + 1,2-diacylglycerol -> ADP + 1,2-diacyl-sn-glycerol 3-phosphate (termination of diacylglycerol signaling, isozymes DGKalpha, DGKbeta, and DGKgamma play a pivotal role in development and metabolism of brain)
Substrates and products: ATP + 1,2-diacylglycerol -> ADP + 1,2-diacyl-sn-glycerol 3-phosphate (product: i.e. phosphatidic acid)
Cofactors: ATP
Metals and ions: Ca2+ (dependent on, isozymes DGKalpha, DGKbeta, and DGKgamma); Mg2+
Localisation: cytosol (isozyme DGKgamma in hippocampal pyriamidal cells and proximal dendrites); no isozyme DGKgamma in the nucleus, subcellular localization of isozymes in neurons; plasma membrane (isozyme DGKbeta predominantly, in hippocampal pyriamidal neurons including perikarya and the peripheral dendrites, dendrit cell body)
Source tissue: brain (post-natal, developing, neuron-specific isozymes DGKbeta and DGKgamma, and isozyme DGKalpha, isozymes alpha and gamma appear at birth and then decline, while isozyme beta appears about 14 days after birth and reaches a maximum at day 28, overview); hippocampus (pyramidal cells, isozymes DGKbeta and DGKgamma); medial geniculate nucleus (isozyme DGKgamma, day 3-14 after birth); neuron (neuron-specific isozymes DGKbeta and DGKgamma having a spatio-temporally different function in the neuron); Purkinje cell (delay of isozyme DGKgamma)
Subunits: x * 88000-90000, isozymes DGKalpha, DGKbeta, and DGKgamma, SDS-PAGE
Cloning: GFP-tagged DGKh and DGKg co-expressed in human neuroblastoma cells SH-SY5Y, expression of GST-fusion isozyme DGKalpha and DGKgamma in Escherichia coli strain DH5alpha, expression of GST-fusion isozyme DGKbeta in Spodoptera frugiperda Sf9 cells via baculovirus infection system, expression of GST-fusion isozymes DGKalpha, DGKbeta, and DGKgamma in COS-7 cells
Purification: recombinant GST-fusion isozymes DGKalpha, DGKgamma, and DGKbeta from Escherichia coli, and Sf9 cells, respectively, and from COS-7 cells, by glutathione affinity chromatography
Names used: DGK

Bakali, M.A.; Nordlund, P.; Hallberg, B.M. Expression, purification, crystallization and preliminary diffraction studies of the mammalian DAG kinase homologue YegS from Escherichia coli (2006), Acta Crystallogr. Sect. F, 62, 295-297.
Organisms: Escherichia coli
Localisation: cytosol
Crystal structure: sitting-drop vapour-diffusion method. Crystals belong to space group P2(1), with unit-cell parameters a = 42.4, b = 166.1, c = 48.5 A, beta = 96.97°
Names used: YegS

Clarke, C.J.; Ohanian, V.; Ohanian, J. Norepinephrine and endothelin activate diacylglycerol kinases in caveolae/rafts of rat mesenteric arteries: agonist-specific role of PI3-kinase (2007), Am. J. Physiol. Heart Circ. Physiol., 292, H2248-H2256.
Organisms: Rattus norvegicus
Activators (+): endothelin-1 (activates diacylglycerol kinase in caveolae/rafts and noncaveolae/rafts of mesenteric arteries. Activation does not depend on phosphatidylinositol 3-kinase. In response to norepinephrin, but not to epithelin-1, protein kinase PKB translocates to caveolae/rafts); norepinephrine (stimulates an increase in diacylglycerol kinase activity in caveolae/rafts of mesenteric arteries. Activation depends on phosphatidylinositol 3-kinase. In response to norepinephrin, but not to epithelin-1, protein kinase PKB translocates to caveolae/rafts)
Source tissue: mesenteric artery

Mi, D.; Kim, H.J.; Hadziselimovic, A.; Sanders, C.R. Irreversible misfolding of diacylglycerol kinase is independent of aggregation and occurs prior to trimerization and membrane association (2006), Biochemistry, 45, 10072-10084.
Organisms: Escherichia coli
Variants: I110P (mutant enzyme can not be purified because its expression is toxic to the Escherichia coli host); I110R (mutant enzyme can not be purified because its expression is toxic to the Escherichia coli host); I110W (mutant is highly misfolding while at the same time being more stable than the wild-type protein); I110Y (mutant exhibits enhanced stability but folds with an efficiency similar to that of the wild type)
Names used: DAGK

Dicu, A.O.; Matthew, K.; Topham, K.; Ottaway, L.; Epand, R.M. Role of the hydrophobic segment of diacylglycerol kinase epsilon (2007), Biochemistry, 46, 6109-6117.
Organisms: Homo sapiens
Substrates and products: ATP + 1,2-dioleoyl-sn-glycerol -> ADP + 1,2-dioleoyl-sn-glycerol 3-phosphate; ATP + 1-stearoyl-2-arachidonoyl-sn-glycerol -> ADP + 1-stearoyl-2-arachidonoyl-sn-glycerol 3-phosphate; ATP + 1-stearoyl-2-linoleoyl-sn-glycerol -> ADP + 1-stearoyl-2-linoleoyl-sn-glycerol 3-phosphate
KM: turnover numbers of full-length DGKepsilon with a C-terminal His tag, full-length FLAG-DGKepsilon and truncated FLAG-DGKepsilon; 0.13 mM for ATP (wild-type protein, FLAG-tag, pH 7.2, 25°C); 0.135 mM for ATP (N-terminally trucated protein, FLAG-tag, pH 7.2, 25°C); 0.2 mM for ATP (wild-type protein with C-terminal His-tag, pH 7.2, 25°C)
kcat: turnover numbers of full-length DGKepsilon with a C-terminal His tag, full-length FLAG-DGKepsilon and truncated FLAG-DGKepsilon; 0.01 s-1 for ATP (wild-type protein with C-terminal His-tag, pH 7.2, 25°C); 0.032 s-1 for 1,2-dioleoyl-sn-glycerol (wild-type protein with C-terminal His-tag, pH 7.2, 25°C); 0.087 s-1 for 1-stearoyl-2-linoleoyl-sn-glycerol (wild-type protein with C-terminal His-tag, pH 7.2, 25°C); 0.162 s-1 for 1-stearoyl-2-arachidonoyl-sn-glycerol (wild-type protein with C-terminal His-tag, pH 7.2, 25°C); 1.2 s-1 for 1,2-dioleoyl-sn-glycerol (wild-type protein, FLAG-tag, pH 7.2, 25°C); 1.23 s-1 for 1-stearoyl-2-linoleoyl-sn-glycerol (wild-type protein, FLAG-tag, pH 7.2, 25°C); 1.7 s-1 for 1-stearoyl-2-arachidonoyl-sn-glycerol (wild-type protein, FLAG-tag, pH 7.2, 25°C); 2.43 s-1 for 1,2-dioleoyl-sn-glycerol (N-terminally trucated protein, FLAG-tag, pH 7.2, 25°C); 2.8 s-1 for 1-stearoyl-2-linoleoyl-sn-glycerol (N-terminally trucated protein, FLAG-tag, pH 7.2, 25°C); 5.7 s-1 for 1-stearoyl-2-arachidonoyl-sn-glycerol (N-terminally trucated protein, FLAG-tag, pH 7.2, 25°C); 8.2 s-1 for ATP (wild-type protein, FLAG-tag, pH 7.2, 25°C); 23 s-1 for ATP (N-terminally trucated protein, FLAG-tag, pH 7.2, 25°C)
Localisation: membrane (the hydrophobic domain of DGKepsilo does not contribute to substrate specificity but plays a role in permanently sequestering the enzyme to a membrane)
Variants: truncated form of the protein (DGKDELTAepsilon) lacking the 40 N-terminal amino acids. Full-length FLAG-DGKepsilon and truncated FLAG-DGKepsilon are both more specific for 1-stearoyl-2-arachidonoyl-sn-glycerol than for 1,2-dioleoyl-sn-glycerol. 1-Stearoyl-2-linoleoyl-sn-glycerol exhibits intermediate specificity for both forms of the enzyme. The truncated form of the enzyme maintains substrate specificity for lipids with an arachidonoyl moiety present at the sn-2 position. The truncation increases the catalytic rate constant for all three substrates and may suggest a role in the negative regulation of this enzyme; expression of truncated FLAG-tagged protein lacking the 40 N-terminal amino acids, which includes the hydrophobic segment. Truncated protein maintains substrate specificity and increases catalytic rate constant. Truncated protein may be extracted with 1.5 M KCl at neutral pH value, while wild-type protein remains fully membrane bound
Subunits: monomer (GKepsilon is monomeric on SDS-PAGE but exhibits partial dimerization with low concentrations of perfluorooctanoic acid); wild-type protein has a weak tendency to oligomerize in presence of weak detergents
Cloning: expression in COS-7 cells; expression of truncated enzyme forms in COS-7 cells
Purification: truncated protein lacking the 40 N-terminal amino acids may be extracted with 1.5 M KCl at neutral pH value, while wild-type protein remains fully membrane bound
Names used: DGKepsilon; diacylglycerol kinase; epsilonDGK

Tu-Sekine, B.; Ostroski, M.; Raben, D.M. Modulation of diacylglycerol kinase theta activity by alpha-thrombin and phospholipids (2007), Biochemistry, 46, 924-932.
Organisms: Homo sapiens
Substrates and products: ATP + 1,2-dioleoyl-sn-glycerol -> ADP + 1,2-dioleoyl-sn-glycerol 3-phosphate
Activators (+): phosphatidic acid (more effective activator than phosphatidylserine. Phosphatidic acid decreases the apparent surface KM of DGKtheta for dioleoylglycerol and promotes binding to vesicles in a dose-dependent manner); phosphatidic acid (phosphatidic acid is more effective than phosphatidiylserine. Both decreases the apparent surface KM value for dioleoylglycerol and promote binding to vesicles, but through different mechanisms); phosphatidylserine (less effective activator than phosphatidic acid. Phosphatidylserine decreases the apparent surface KM of DGKtheta for dioleoylglycerol); phosphatidylserine (phosphatidic acid is more effective than phosphatidiylserine. Both decreases the apparent surface KM value for dioleoylglycerol and promote binding to vesicles, but through different mechanisms)
Inhibitors (-): alpha-thrombin (apparent binding parameters of diacylglycerol kinase theta increase following alpha-thrombin stimulation); thrombin (stimulation results in an increase in the apparent KM of DGKtheta at low concentrations of substrate dioleoylglycerol. Increasing the bulk concentration of dioleoylglycerol returns the apparent KM to the basal value)
KM: KMapp for substrate 1,2-dioleoyl-sn-glycerol is 0.9 mol% in presence of 1% phosphatidic acid, 0.6 mol% in presence of 9% phosphatidylserine, and 8.0 mol% without additive
Cloning: expression in IIC9 cells

Yanagisawa, K.; Yasuda, S.; kai, M.; Imai, S.i.; Yamada, K.; Yamashita, T.; JImbow, K.; Kanoh, H.; Sakane, F. Diacylglycerol kinase alpha suppresses tumor necrosis factor-alpha-induced apoptosis of human melanoma cells through NF-kappaB activation (2007), Biochim. Biophys. Acta, 1771, 462-474.
Organisms: Homo sapiens
Protein: DGKA (P23743)
Natural substrates and products: diacylglycerol kinase alpha suppresses tumor necrosis factor-alpha-induced apoptosis of human melanoma cells through NF-kappaB activation
Source tissue: melanoma cell; melanoma cell (expression of isoform diacylglycerol kinase alpha in several melanoma cell lines but not in noncancerous melanocytes)
Variants: overexpression of wild-type diacylglycerol kinase alpha, but not of its kinase-dead mutant, markedly suppresses tumor necrosis factor alpha-induced apoptosis of AKI human melanoma cells and enhances the tumor necrosis factor alpha-stimulated transcriptional activity of transcription factor NF-kappaB. siRNA-mediated knock-down of diacylglycerol kinase alpha enhances the apoptosis. Overexpression of isoforms beta and gamma has no detectable effect on apoptosis
Application: medicine (overexpression of wild-type diacylglycerol kinase alpha, but not of its kinase-dead mutant, markedly suppresses tumor necrosis factor alpha-induced apoptosis of AKI human melanoma cells and enhances the tumor necrosis factor alpha-stimulated transcriptional activity of transcription factor NF-kappaB. siRNA-mediated knock-down of diacylglycerol kinase alpha enhances the apoptosis. Overexpression of isoforms beta and gamma has no detectable effect on apoptosis)
Names used: diacylglycerol kinase alpha

Los, A.P.; de Widt, J.; Topham, M.K.; van Blitterswijk, W.J.; Divecha, N. Protein kinase C inhibits binding of diacylglycerol kinase-zeta to the retinoblastoma protein (2007), Biochim. Biophys. Acta, 1773, 352-357.
Organisms: Homo sapiens
Inhibitors (-): phorbol ester (activation of protein kinase C which inhibits diacylglycerol kinase epsilon binding to retinoblastoma protein. Mimicking of protein kinase C phosphorylation of serine residues by S/D mutations but not S/N mutations within the MARCKS phosphorylation site domain also prevents binding to retinoblastoma protein)
Variants: S258D/S265D/S270D/S271D (mutation in diacylglycerol kinase zeta for mimicking of protein kinase C phosphorylation of serine residues within the MARCKS phosphorylation site domain. Mutations do prevent binding to retinoblastoma protein); S258N/S265N/S270N/S271N (mutation in diacylglycerol kinase zeta for mimicking of protein kinase C phosphorylation of serine residues within the MARCKS phosphorylation site domain. Mutations do not prevent binding to retinoblastoma protein and subsequent stimulation of activity)
Cloning: expression in COS-7 cells

Alonso, R.; Mazzeo, C.; Merida, I.; Izquierdo, M. : A new role of diacylglycerol kinase alpha on the secretion of lethal exosomes bearing Fas ligand during activation-induced cell death of T lymphocytes (2007), Biochimie, 89, 213-221.
Organisms: Homo sapiens
Protein: DGKA (P23743)
Natural substrates and products: the enzyme plays a role in the secretion of lethal exosomes bearing Fas ligand during activation-induced cell death of T lymphocytes; diacylglycerol kinase alpha is involved in secretion of pro-apoptotic protein Fas ligand by T-lymphocytes via the regulation of the release of lethal exosomes by the exocytic pathway
Inhibitors (-): R59949 (pre-treatment increases both carbamoylcholine-induced and phytohemagglutinin-induced apoptosis due to an increase in the release of exosomes bearing non-processed pro-apoptotic protein FasL)
Localisation: endosome; exosome; Golgi apparatus (trans-Golgi network)
Source tissue: JURKAT cell; JURKAT cell (DGKalpha expression in T cells inhibits secretion of FasL-bearing exosomes triggered by receptor stimulation, and subsequent acivation-induced cell death is impaired. Conversely, the inhibition of DGKalpha enhances the secretion of these lethal exosomes carrying mFasL and enhances acivation-induced cell death); T-lymphocyte
Names used: DGKalpha; diacylglycerol kinase alpha

Sasaki, H.; Hozumi, Y.; Hasegawa, H.; Ito, T.; Takagi, M.; Ogino, T.; Watanabe, M.; Goto, K. gene expression and localization of diacylglycerol kinase isozymes in the rat spinal cord and dorsal root ganglia (2006), Cell Tissue Res., 326, 35-42.
Organisms: Rattus norvegicus
Protein: Dgkz (O08560)
Localisation: cytoplasm (DGKiota immunoreactivity is distributed solely in the cytoplasm of most of the dorsal root ganglion); nucleus (DGKzeta is detected heterogeneously in the nucleus and cytoplasm of small neurons of the dorsal root ganglion with variable levels of distribution, whereas it is detected exclusively in the cytoplasm of large neurons)
Source tissue: spinal ganglion (DGKiota immunoreactivity is distributed solely in the cytoplasm of most of the dorsal root ganglion); spinal ganglion (DGKzeta is detected heterogeneously in the nucleus and cytoplasm of small neurons of the dorsal root ganglion with variable levels of distribution, whereas it is detected exclusively in the cytoplasm of large neurons)
Names used: DGKiota; DGKzeta

Evangelisti, C.; Tazzari, P.L.; Riccio, M.; Fiume, R.; Hozumi, Y.; fala, F.; Goto, K.; Manzoli, L.; Cocco, L.; Martelli, A.M. Nuclear diacylglycerol kinase-zeta is a negative regulator of cell cycle progression in C2C12 mouse myoblasts (2007), FASEB J., 21, 3297-3307.
Organisms: Mus musculus
Protein: Dgkz (Q80UP3)
Natural substrates and products: nuclear diacylglycerol kinase-zeta is a negative regulator of cell cycle progression in C2C12 mouse myoblasts; diacylglycerol kinase zeta is a key determinant of cell cycle progression and differentiation of C2C12 cells
Localisation: nucleus; nucleus (involvement of isoform diacylglycerol kinase zeta in cell-cycle progression)
Source tissue: C2C12 cell; C2C12 cell (nuclear diacylglycerol kinase-zeta is a negative regulator of cell cycle progression in C2C12 mouse myoblasts)
Variants: overexpression of diacylglycerol kinase zeta blocks cells in G1 phase of cell cycle. Cell cycle arrest is accompanied by decreased levels of retinoblastoma protein phosphorylated on Ser-807/811. Down-regulation by siRNA increases the number of cells in both the S and G2/M phases of the cell cycle and prevents the cell cycle block characterizing C2C12 cell myogenic differentiation

Yasuda, S.; Kai, M.; Imai, S.; Kanoh, H.; Sakane, F. Diacylglycerol kinase gamma interacts with and activates beta2-chimaerin, a Rac-specific GAP, in response to epidermal growth factor (2007), FEBS Lett., 581, 551-557.
Organisms: Chlorocebus aethiops, Homo sapiens
Protein: DGKG (P49619) [Homo sapiens]
Natural substrates and products: diacylglycerol kinase gamma interacts with and activates beta2-chimaerin, a Rac-specific GAP, in response to epidermal growth factor [Chlorocebus aethiops]; diacylglycerol kinase gamma regulates beta2-chimaerin, a GTPase-activating protein for Rac [Homo sapiens]
Source tissue: COS-7 cell [Chlorocebus aethiops]
Variants: heterologous expression of diacylglycerol kinase gamma in COS-7 cells. Upon stimulation with epidermal growth factor, enzyme specifically interacts and co-localizes at the plasma membrane with beta2-chimaerin. Enzyme enhances epidermal growth factor-dependent translocation of beta2-chimaerin to the plasma membrane and markedly augments epidermal growth factor-dependent GTPase-activating protein activity of beta2-chimaerin [Homo sapiens]
Cloning: expression in COS-7 cells [Homo sapiens]
Names used: DGKgamma [Chlorocebus aethiops]

Evangelisti, C.; Bortul, R.; Fala, F.; Tabellini, G.; Goto, K.; Martelli, A.M. Nuclear diacylglycerol kinases: emerging downstream regulators in cell signalling networks (2007), Histol. Histopathol., 22, 573-579.
Organisms: Chlorocebus aethiops, Cricetulus griseus, Homo sapiens, Mus musculus, Rattus norvegicus
Localisation: nucleus [Mus musculus, Homo sapiens, Rattus norvegicus]
Source tissue: alveolar cell type II [Rattus norvegicus]; arterial smooth muscle cell [Rattus norvegicus]; C2C12 cell (nuclear DGKzeta increases during myogenic differentiation of mouse C2C12 myoblasts) [Mus musculus]; CHO-K1 cell [Cricetulus griseus]; COS-7 cell [Chlorocebus aethiops]; CTLL-2 cell [Homo sapiens]; endothelial cell [Rattus norvegicus]; HeLa cell [Homo sapiens]; IIC9 cell [Cricetulus griseus]; MDA-MB-453 cell [Homo sapiens]; MEL-JUSO cell [Homo sapiens]; neuron [Rattus norvegicus]; PC-12 cell (selective increase in nuclear DGK-theta activity in response to nerve growth factor stimulation) [Rattus norvegicus]; SH-SY5Y cell [Homo sapiens]; T-lymphocyte [Rattus norvegicus]; thymocyte [Rattus norvegicus]

Matsubara, T.; Shirai, Y.; Miyasaka, K.; Murakami, T.; Yamaguchi, Y.; Ueyama, T.; Kai, M.; Sakane, F.; Kanoh, F.; Hashimoto, T.; Kamada, S.; Kikkawa, U.; Saito, N. Nuclear transportation of diacylglycerol kinase gamma and its possible function in the nucleus (2006), J. Biol. Chem., 281, 6152-6164.
Organisms: Cricetulus griseus
Natural substrates and products: nuclear DGKgamma regulates cell cycle
Localisation: cytoplasm (cytoplasm at the early stage of culture, indicating that DGKgamma is transported from the cytoplasm to the nucleus); nucleus
Source tissue: CHO-K1 cell